Triacylglycerol Synthesis in Homo sapiens
Subsystem of Chang2010_Reduced_Kidney_FBA (BioModels MODEL1011080004), a genome-scale metabolic model of Homo sapiens. It holds 2 reactions and 3 genes.

1. lipase
   diacylglycerol (homo sapiens) + H2O → R total + H+ + monoacylglycerol 2 (homo sapiens)  (cytoplasm)
   Genes: LPL

2. monoacylglycerolacyltransferase
   R total Coenzyme A + monoacylglycerol 2 (homo sapiens) → CoA + diacylglycerol (homo sapiens)  (cytoplasm)
   Genes: (MOGAT1) or (MOGAT2)